Mapkbp1 (MGI:MGI:1347004)
Organism: Mus musculus
Type: Gene Ontology causal activity model

Annotated activities:
- Mapkbp1 acts causally upstream of or within positive regulation of JNK cascade [PMID 10471813]
- Mapkbp1 has protein binding; input Mapk10 [PMID 10471813]
- Mapkbp1 has protein binding; input Mapk9 [PMID 10471813]
- Mapkbp1 has protein binding; input Mapk8 [PMID 10471813]